EC 5.3.2.2: oxaloacetate tautomerase (BRENDA)
Reaction: keto-oxaloacetate = enol-oxaloacetate
Class: Isomerases > Intramolecular oxidoreductases > Interconverting keto- and enol-groups
Synonyms: High-molecular mass oxalacetate tautomerase, OAA tautomerase, OAT, OAT-1, OAT-2, Oxalacetic keto-enol isomerase, Oxaloacetate keto-enol tautomerase, Oxaloacetate tautomerase-1, Oxaloacetate tautomerase-2, Tautomerase, oxalacetate

Protein:
- Sus scrofa, Rattus norvegicus, Bos taurus [Annett 1969, Wesenberg 1976, Johnson 1986, Belikova 1989, Belikova 1988a, Belikova 1988b]
- enzyme forms OAT-1 and OAT-2; Bos taurus [Vinogradov 1989]

Natural substrates and products:
- significant role of enzymatic oxaloacetate tautomerization in the control of the succinate dehydrogenase activity in the mitochondrial matrix; Bos taurus [Vinogradov 1989, Belikova 1988b]

Substrates and products:
- OAT-2 catalyzes aconitase reaction after treatment with Fe2+; Bos taurus [Vinogradov 1989]
- OAT-2 catalyzes aconitase reaction after treatment with Fe2+ under anaerobic conditions. 3Fe-4S to 4Fe-4S transformation is responsible for aconitase activation. The same catalytic site is involved in the oxaloacetate tautomerase and the aconitase reaction; Bos taurus [Belikova 1989]
- keto-Oxaloacetate -> Enol-oxaloacetate; Sus scrofa, Rattus norvegicus, Bos taurus [Annett 1969, Wesenberg 1976, Belikova 1989, Belikova 1988b]
- keto-Oxaloacetate -> Enol-oxaloacetate (proton transfer reaction is not stereospecific); Sus scrofa [Johnson 1986]
- keto-Oxaloacetate -> Enol-oxaloacetate (r); Bos taurus [Vinogradov 1989, Belikova 1988a]

Metals and ions:
- Fe (OAT-2 catalyzes aconitase reaction after treatment with Fe2+ under anaerobic conditions. 3Fe-4S to 4Fe-4S transformation is responsible for aconitase activation); Bos taurus [Belikova 1989]
- Fe (enzyme form OAT-2 contains 2 atoms of non-heme Fe per mol); Bos taurus [Vinogradov 1989]

Activators (+):
- Acid-labile sulfur (enzyme form OAT-2 contains 2 atoms of acid-labile sulfur); Bos taurus [Vinogradov 1989]

Inhibitors (-):
- 2-oxoglutarate; Sus scrofa [Annett 1969]
- acetoacetate; Sus scrofa [Annett 1969]
- citrate; Sus scrofa [Annett 1969]
- CuCl2; Sus scrofa [Annett 1969]
- Diethyloxaloacetate; Sus scrofa [Annett 1969]
- diphosphate; Bos taurus [Belikova 1989]
- diphosphate (enzyme form OAT-2 is inhibited, enzyme form OAT-1 not); Bos taurus [Vinogradov 1989, Belikova 1988a]
- DL-isocitrate (inhibits enzyme form OAT-2); Bos taurus [Belikova 1989]
- DL-malic acid; Sus scrofa [Annett 1969]
- Fluorocitrate; Bos taurus [Belikova 1989]
- Fluorocitrate (inhibition of OAT-2, tautomerase reaction and aconitase reaction); Bos taurus [Vinogradov 1989]
- HgCl2; Sus scrofa [Annett 1969]
- KCl; Sus scrofa [Annett 1969]
- Lactate; Sus scrofa [Annett 1969]
- LiCl; Sus scrofa [Annett 1969]
- Maleate; Bos taurus [Belikova 1988a]
- Maleate (enzyme form OAT-2 is inhibited, enzyme form OAT-1 not); Bos taurus [Vinogradov 1989]
- malonate; Sus scrofa [Annett 1969]
- malonate (enzyme form OAT-2 is inhibited, enzyme form OAT-1 not); Bos taurus [Belikova 1988a]
- MgCl2; Sus scrofa [Annett 1969]
- NaCl; Sus scrofa [Annett 1969]
- NEM (enzyme form OAT-2 is inhibited, enzyme form OAT-1 not); Bos taurus [Vinogradov 1989]
- NEM (enzyme form OAT-2: irreversible loss of oxaloacetate keto-enol tautomerase activity and aconitase activity); Bos taurus [Belikova 1989]
- oxalate; Bos taurus [Belikova 1988a]
- oxalate (enzyme form OAT-1 is inhibited, enzyme form OAT-2 not); Bos taurus [Vinogradov 1989]
- Oxaloacetic acid diethylester (enzyme form OAT-1 is inhibited, enzyme form OAT-2 not); Bos taurus [Belikova 1988a]
- PCMB; Sus scrofa [Annett 1969]
- phenylpyruvate (enzyme form OAT-2 is inhibited, enzyme form OAT-1 not); Bos taurus [Belikova 1988a]
- phosphoenolpyruvate (enzyme form OAT-2 is inhibited, enzyme form OAT-1 not); Bos taurus [Belikova 1988a]
- pyruvate; Sus scrofa [Annett 1969]
- Urea; Sus scrofa [Annett 1969]
- ZnCl2; Sus scrofa [Annett 1969]

KM:
- 0.045 mM for enol-oxaloacetate (enzyme form OAT-1); Bos taurus [Vinogradov 1989, Belikova 1988a]
- 0.068 mM for keto-oxaloacetate (enzyme form OAT-1); Bos taurus [Vinogradov 1989, Belikova 1988a]
- 220 mM for enol-oxaloacetate (enzyme form OAT-2); Bos taurus [Vinogradov 1989, Belikova 1989]

kcat:
- 26.7 s-1 for enol-oxaloacetate (enzyme form OAT-2, 25°C, pH 9.0); Bos taurus [Vinogradov 1989, Belikova 1988a]
- 3.58 s-1 for keto-oxaloacetate (enzyme form OAT-1, 25°C, pH 9.0); Bos taurus [Vinogradov 1989]
- 45 s-1 for enol-oxaloacetate (enzyme form OAT-1, 25°C, pH 9.0); Bos taurus [Vinogradov 1989]
- 45.7 s-1 for enol-oxaloacetate (enzyme form OAT-1, 25°C, pH 9.0); Bos taurus [Belikova 1988a]

Specific activity:
- 5.06 µmol/min/mg; Sus scrofa [Annett 1969]

Localisation:
- cytosol; Rattus norvegicus, Sus scrofa [Wesenberg 1976]
- microsome; Rattus norvegicus, Sus scrofa [Wesenberg 1976]
- mitochondrial matrix; Rattus norvegicus, Sus scrofa, Bos taurus [Wesenberg 1976, Vinogradov 1989, Belikova 1989, Belikova 1988b]
- mitochondrial matrix (about 30% of the tautomerase activity in the matrix are represented by oxaloacetate tautomerase-1 and about 70% by oxaloacetate tautomerase-2); Bos taurus [Belikova 1988a]

Source tissue:
- heart; Bos taurus [Vinogradov 1989, Belikova 1989, Belikova 1988a, Belikova 1988b]
- kidney; Sus scrofa [Annett 1969, Wesenberg 1976, Johnson 1986]
- liver; Rattus norvegicus [Wesenberg 1976]

Subunits:
- monomer (1 * 37000, enzyme form OAT-1); Bos taurus [Vinogradov 1989]
- monomer (1 * 37000, enzyme form OAT-1, SDS-PAGE); Bos taurus [Belikova 1988a]
- monomer (1 * 80000, enzyme form OAT-2); Bos taurus [Vinogradov 1989]
- monomer (1 * 80000, enzyme form OAT-2, SDS-PAGE); Bos taurus [Belikova 1988a]

Molecular weight:
- 37000 Da (enzyme form OAT-1); Bos taurus [Vinogradov 1989]
- 37000 Da (enzyme form OAT-1, gel filtration); Bos taurus [Belikova 1988a]
- 55000 Da (gel filtration); Sus scrofa [Johnson 1986]
- 80000 Da (enzyme form OAT-2); Bos taurus [Vinogradov 1989]
- 80000 Da (enzyme form OAT-2, gel filtration); Bos taurus [Belikova 1988a]

pH optimum:
- 8.5-10 (oxaloacetate tautomerase-1); Bos taurus [Belikova 1988a]
- 9 (oxaloacetate tautomerase-2); Bos taurus [Belikova 1988a]

pH range:
- 7-10 (pH 7.0: about 50% of maximal activity, pH 8.5-10.0: maximal activity, oxaloacetate tautomerase-1); Bos taurus [Belikova 1988a]
- 7.7-9.5 (pH 7.7: about 20% of maximal activity, pH 9.5: about 40% of maximal activity, oxaloacetate tautomerase-2); Bos taurus [Belikova 1988a]

pH stability:
- 3.5 (quick denaturation below); Sus scrofa [Annett 1969]
- 4 (at pH 8 or pH 4 more stable than at values in between); Sus scrofa [Annett 1969]
- 8 (at pH 8 or pH 4 more stable than at values in between); Sus scrofa [Annett 1969]
- 8.5 (quick denaturation above); Sus scrofa [Annett 1969]

Thermal stability:
- 35 °C (40% loss of activity after 10 min); Sus scrofa [Annett 1969]
- 40 °C (enzyme form OAT-1: no inactivation); Bos taurus [Vinogradov 1989]
- 40 °C (enzyme form OAT-2: t1/2: about 15 min); Bos taurus [Vinogradov 1989]

Stability:
- oxaloacetate tautomerase-1 resists freezing and thawing when dissolved in potassium phosphate buffer, pH 7.8; Bos taurus [Belikova 1988a]

Storage:
- 0°C, oxaloacetate tautomerase-1 is quite stable for several days; Bos taurus [Belikova 1988a]
- 0°C, oxaloacetate tautomerase-2 gradually loses activity within several days; Bos taurus [Belikova 1988a]

Purification:
- enzyme form OAT-1 and enzyme form OAT-2; Bos taurus [Belikova 1988a]
- partial; Sus scrofa [Johnson 1986]

References:
[Annett 1969] Annett, R.G.; Kosicki, G.W. Oxalacetate keto-enol tautomerase. Purification and characterization (1969), J. Biol. Chem., 244, 2059-2067.
[Wesenberg 1976] Wesenberg, J.C.; Chaudhari, A.; Annet, R.G. Localization of oxalacetate keto-enol tautomerase (1976), Can. J. Biochem., 54, 233-237.
[Johnson 1986] Johnson, J.D.; Creighton, D.J.; Lambert, M.R. Stereochemistry and function of oxaloacetate keto-enol tautomerase (1986), J. Biol. Chem., 261, 4535-4541.
[Vinogradov 1989] Vinogradov, A.D.; Kotlyar, A.B.; Burov, V.I.; Belikova, Y.O. Regulation of succinate dehydrogenase and tautomerization of oxaloacetate (1989), Adv. Enzyme Regul., 28, 271-280.
[Belikova 1989] Belikova, Y.O.; Kotlyar, A.B.; Vinogradov, A.D. Identification of the high-molecular-mass mitochondrial oxaloacetate keto-enol tautomerase as inactive aconitase (1989), FEBS Lett., 246, 17-20.
[Belikova 1988a] Belikova, Y.O.; Burov, V.I.; Vinogradov, A.D. Isolation and properties of oxaloacetate keto-enol tautomerases from bovine heart mitochondria (1988), Biochim. Biophys. Acta, 936, 10-19.
[Belikova 1988b] Belikova, Y.O.; Kotlyar, A.B.; Vinogradov, A.D. Oxidation of malate by mitochondrial succinate-ubiquinone reductase (1988), Biochim. Biophys. Acta, 936, 1-9.